Kinetic measurements of one enzymatic reaction
Homo sapiens: nucleoside phosphotransferase (EC 2.7.1.77), NT5C3A (Q9H0P0). Source: Evidence for essential catalytic determinants for human erythrocyte pyrimidine 5'-nucleotidase (PMID 15968458).
  forward direction; tissue erythrocyte; recombinant; pH 7.5, 37 °C; concentration(CMP) 0 to 0.001 M, Km(CMP) 1.8e-05 M, Km(Uridine) 0.00056 M
  forward direction; tissue erythrocyte; recombinant; pH 7.5, 37 °C; Km(Uridine) 0.00064 ± 7e-05 M, concentration(CMP) 0.001 M, Vmax 0.0001167 ± 3.333e-05 mol s^-1 g^-1
  forward direction; tissue erythrocyte

Reaction: CMP + Uridine <-> UMP + Cytidine (SABIO-RK)
MetaNetX Reaction: MNXR131638